Shikimate Pathway (Chorismate Biosynthesis) (SMP0012009, PW012867)

Organism: Arabidopsis thaliana
Category: Metabolite Pathway / Metabolic

Reactions and transport:
1. Transport: Phosphate [Chloroplast] + Phosphoenolpyruvic acid [Cytosol] => Phosphate [Cytosol] + Phosphoenolpyruvic acid [Chloroplast]; transporter: phosphoenolpyruvate/phosphate translocator 1 (CUE1)
2. D-Erythrose 4-phosphate + Water + Phosphoenolpyruvic acid => Phosphate + DAHP; catalyst: DAHP synthase 1 (DHS1); EC EC2.5.1.54; in Chloroplast
3. DAHP => Phosphate + 3-Dehydroquinate; catalyst: 3-dehydroquinate synthase (AT5G66120); EC 4.2.3.4; in Chloroplast
4. 3-Dehydroquinate => Water + 3-dehydroshikimate; catalyst: DHQ-SDH (MEE32); EC 4.2.1.10; in Chloroplast
5. 3-dehydroshikimate + NADPH <=> Shikimic acid + NADP; catalyst: DHQ-SDH (MEE32); EC 1.1.1.25; in Chloroplast
6. Shikimic acid + Adenosine triphosphate => Hydrogen Ion + shikimate 3-phosphate + Adenosine diphosphate; catalyst: shikimate kinase 1 (SK1); EC EC:2.7.1.71; in Chloroplast
7. shikimate 3-phosphate + Phosphoenolpyruvic acid => Phosphate + EPSP; catalyst: EPSP synthase (AT2G45300); EC 2.5.1.19; in Chloroplast
8. EPSP => Phosphate + Chorismate; catalyst: chorismate synthase (EMB1144); EC 4.2.3.5; in Chloroplast

Linked pathways:
Cytosolic Glycolysis via Phosphoenolpyruvic acid; Calvin Cycle via D-Erythrose 4-phosphate; Plastidic Glycolysis via Phosphoenolpyruvic acid; Pentose Phosphate Pathway via D-Erythrose 4-phosphate; Tryptophan, Tyrosine, and Phenylalanine Biosynthesis via Chorismate; Folate Biosynthesis via Chorismate

Proteins:
phosphoenolpyruvate/phosphate translocator 1 (CUE1, Q8RXN3); DHQ-SDH (MEE32, Q9SQT8); 3-dehydroquinate synthase (AT5G66120, Q8VYV7); DAHP synthase 1 (DHS1, P29976); shikimate kinase 1 (SK1, Q9SJ05); EPSP synthase (AT2G45300, P05466); chorismate synthase (EMB1144, P57720)

Metabolites:
3-Dehydroquinate; 3-dehydroshikimate; Adenosine diphosphate; Adenosine triphosphate; Chorismate; D-Erythrose 4-phosphate; DAHP; EPSP; Hydrogen Ion; NADP; NADPH; Phosphate; Phosphoenolpyruvic acid; Shikimic acid; Water; shikimate 3-phosphate

Summary:
The shikimate pathway is composed of seven enzymatic reactions in the chloroplast by which phosphoenolpyruvate (PEP) and D-erythrose 4-phosphate (E4P) are converted to chorismate, the common precursor of the aromatic amino acids phenylalanine, tyrosine, and tryptophan as well as other metabolites (e.g. folates). The pathway's absence in animals makes it an attractive target for new antimicrobial agents, anti-parasitic agents, and herbicides. PEP can enter this pathway either from plastidic glycolysis or cytosolic glycolysis. If it enters from the cytosol, then it is pumped into the chloroplast by PEP/phosphate translocator (PPT), an antiporter that exports phosphate into the cytosol simultaneously. Firstly, DAHP synthase, with the help of reduced thioredoxin (TRX) and a divalent cation (e.g. manganese) as cofactors, converts PEP, E4P, and water to 3-deoxy-D-arabino-heptulosonic acid 7-phosphate (DAHP) and phosphate. Secondly, 3-dehydroquinate synthase eliminates a phosphate from DAHP resulting in 3-dehydroquinate. This enzyme requires NAD+ and a divalent cation (e.g. cobalt) as cofactors. The next two reactions are catalyzed by the bifunctional enzyme 3-dehydroquinate dehydratase-shikimate dehydrogenase (DHQ-SDH). In the pathway's third reaction, the enzyme's DHQ domain dehydrates 3-dehydroquinate to 3-dehydroshikimate. In the fourth reaction, the enzyme's SDH domain uses NADPH to reversibly reduce 3-dehydroshikimate to shikimate, releasing NADP in the process. Fifthly, shikimate kinase, which requires a divalent cation (e.g. manganese) as a cofactor, catalyzes the ATP-dependent phosphorylation of shikimate to shikimate 3-phosphate. Sixthly, 5-enolpyruvylshikimate-3-phosphate (EPSP) synthase converts shikimate-3-phosphate and PEP to EPSP, releasing a phosphate in the process. Seventhly, chorismate synthase (CS) catalyzes the 1,4-trans elimination of the phosphate group from EPSP to form chorismate. This enzyme requires reduced flavin mononucleotide (FMNH2) as a cofactor.

References:
PMID 22303258, PMID 22296303, PMID 22554242, PMID 14617097, PMID 12177500, PMID 11130714, PMID 27862469, PMID 9679202, PMID 14593172